BNIP3P1 (Homo sapiens): relations recorded in Comparative Toxicogenomics Database

BNIP3P1 is affected by N-Nitrosopyrrolidine [PMID 32234424]; aristolochic acid A [PMID 33212167]; benzo[a]pyrene [PMID 32234424].